# Epidermal growth factor receptor (gene EGFR, UniProt P00533, HMDBP01456, locus 7p12); also called Proto-oncogene c-ErbB-1, Receptor tyrosine-protein kinase erbB-1

Organism: Homo sapiens
Type: enzyme
EC: 2.7.10.1
Location: Isoform 2:Secreted
General function: Involved in transmembrane receptor protein tyrosine kinase activity
Specific function: Isoform 2 may act as an antagonist of EGF action
Domains: Pkinase_Tyr (PF07714), Furin-like (PF00757), Recep_L_domain (PF01030)

## Associated metabolites
Aldosterone (PMID 17681751); Adenosine triphosphate; ADP; L-Tyrosine; Lidocaine (PMID 16551906); Gefitinib (PMID 10815932, 11522647, 11566608, 11585753, 11673690, 11752352); Erlotinib (PMID 12498017, 12517254, 12814826, 12820772, 12840797, 11752352); Lapatinib (PMID 12214266, 14633707, 14737100, 14751502, 14967461, 15163842, 15374980, 20658522, 16894399, 20110044, 18803986, 11752352)

## Pathways
Cetuximab Action Pathway (SMP00474); Erlotinib Action Pathway (SMP00472); Gefitinib Action Pathway (SMP00473); Panitumumab Action Pathway (SMP00475); Phosphatidylinositol Phosphate Metabolism (SMP00463); Trastuzumab Action Pathway (SMP00476)

## Gene Ontology
Component: membrane; membrane part; intrinsic to membrane; integral to membrane; cell part
Function: transmembrane receptor protein tyrosine kinase activity; receptor signaling protein tyrosine kinase activity; protein tyrosine kinase activity; protein kinase activity; nucleoside binding; purine nucleoside binding; kinase activity; transferase activity, transferring phosphorus-containing groups; adenyl nucleotide binding; transferase activity; adenyl ribonucleotide binding; atp binding; protein binding; binding; catalytic activity
Process: metabolic process; peptidyl-tyrosine phosphorylation; enzyme linked receptor protein signaling pathway; transmembrane receptor protein tyrosine kinase signaling pathway; cell surface receptor linked signaling pathway; phosphate metabolic process; signal transduction; regulation of cellular process; signaling; signaling pathway; phosphorylation; cellular metabolic process; regulation of biological process; biological regulation; protein amino acid phosphorylation; phosphorus metabolic process

## References
PMID 19159218, PMID 18669648, PMID 18691976, PMID 19369195, PMID 15302935, PMID 17081983, PMID 19413330, PMID 18083107, PMID 18220336, PMID 15340161, PMID 15951569, PMID 19534553, PMID 17389395, PMID 16097034, PMID 17344846, PMID 17192257, PMID 10805725, PMID 6328312, PMID 7654368, PMID 8918811, PMID 9103388, PMID 11161793, PMID 6326261, PMID 6330563, PMID 6093780, PMID 3329716, PMID 1988448, PMID 2991899, PMID 6324343, PMID 3138233, PMID 2985580, PMID 16543144, PMID 9556602, PMID 6325948, PMID 3039909, PMID 2790960, PMID 2543678, PMID 7657591, PMID 8962717, PMID 10228163, PMID 10731668, PMID 11116146, PMID 11483589, PMID 16083266, PMID 16140940, PMID 17671655, PMID 19172738, PMID 15118125, PMID 16533793